MNXR155921: DM hdca6g(c)

Reaction: Hyodeoxycholic acid-6glucuronide, HDCA-6G (MNXM1093133) [side 1] = Hyodeoxycholic acid-6glucuronide, HDCA-6G (MNXM1093133) [side 2]
Mass and charge balanced. Transport between compartments.

The same reaction in each source database:
- BiGG DM_hdca6g_c (DM hdca6g(c)): Hyodeoxycholic acid-6glucuronide, HDCA-6G [model boundary] = Hyodeoxycholic acid-6glucuronide, HDCA-6G [cytosol]
- BiGG EX_hdca6g_e (EX hdca6g(e)): Hyodeoxycholic acid-6glucuronide, HDCA-6G [model boundary] = Hyodeoxycholic acid-6glucuronide, HDCA-6G [extracellular]
- BiGG HDCA6Gtr (Glucuronidated Compound Transport (HDCA-6G)): Hyodeoxycholic acid-6glucuronide, HDCA-6G [endoplasmic reticulum] = Hyodeoxycholic acid-6glucuronide, HDCA-6G [cytosol]
